Candidate Homo sapiens genes, from OCR of the figure and alias matching: MYD88, IRAK1, IRAK4, TRAF6, OTULIN, CYLD

Caption: The impact of ubiquitination on inflammatory signaling pathways in sepsis. Ubiquitination regulates TLRs and TNFRs and their downstream inflammatory pathways during sepsis. Upon receptor stimulation, the K63-linked polyubiquitination of MyD88/IRAK1/4 (via Ubc13) or M1-linked polyubiquitination of NEMO (via LUBAC) recruits TAK1 or the IKK complex, respectively, driving NF-κB nuclear translocation and transcription of cytokines (TNF-α, IL-1β). Additionally, VANGL2 recruits PDLIM2 to catalyze the K63-type ubiquitination of p65 in LPS-induced sepsis, and NDP52 recognizes K63 chains to mediate p65 autolysosomal degradation, independent of the proteasome. Provided by FigDraw
Paper: The Role of Protein Ubiquitination in the Onset and Progression of Sepsis. Meng-Yan Chen, et al. Cells. 2025 Jul;14(13). PMC12248740, F2
Pathway figure: Impact of ubiquitination on inflammatory signaling pathways in sepsis
